hsa-miR-552-5p
Mus musculus, miRTarBase

Content: experimentally tested microRNA to target interactions; genes are those of the organism named

Weak evidence from HITS-CLIP聽, PMID 24038734 (1):
- Nav1 (neuron navigator 1)
